Lipid IV(A) biosynthesis in Xanthomonas citri pv. citri (strain 306)

Class: Glycolipid biosynthesis

Sub-pathway: lipid IV(A) from (3R)-3-hydroxytetradecanoyl-[acyl-carrier-protein] and UDP-N-acetyl-alpha-D-glucosamine
Step 1 of 6: Acyl-[acyl-carrier-protein]--UDP-N-acetylglucosamine O-acyltransferase, gene lpxA (XAC1409), UniProt Q8PML7, EC 2.3.1.129
  a (3R)-hydroxyacyl-[ACP] + UDP-N-acetyl-alpha-D-glucosamine = a UDP-3-O-[(3R)-3-hydroxyacyl]-N-acetyl-alpha-D-glucosamine + holo-[ACP] [RHEA:67812]
  Location: Cytoplasm
  Function: Involved in the biosynthesis of lipid A, a phosphorylated glycolipid that anchors the lipopolysaccharide to the outer membrane of the cell.
  Evidence for the pathway: by sequence model
Step 2 of 6: UDP-3-O-acyl-N-acetylglucosamine deacetylase, gene lpxC (XAC0785), UniProt Q8PPA3, EC 3.5.1.108
  a UDP-3-O-[(3R)-3-hydroxyacyl]-N-acetyl-alpha-D-glucosamine + H2O = a UDP-3-O-[(3R)-3-hydroxyacyl]-alpha-D-glucosamine + acetate [RHEA:67816]
  Cofactors: Zn(2+)
  Evidence for the pathway: by sequence model
Step 4 of 6: UDP-2,3-diacylglucosamine hydrolase, gene lpxH (XAC1036), UniProt P58975, EC 3.6.1.54
  UDP-2-N,3-O-bis[(3R)-3-hydroxytetradecanoyl]-alpha-D-glucosamine + H2O = 2-N,3-O-bis[(3R)-3-hydroxytetradecanoyl]-alpha-D-glucosaminyl 1-phosphate + UMP + 2 H(+) [RHEA:25213]
  Cofactors: Mn(2+)
  Location: Cell inner membrane; Peripheral membrane protein; Cytoplasmic side
  Function: Hydrolyzes the pyrophosphate bond of UDP-2,3-diacylglucosamine to yield 2,3-diacylglucosamine 1-phosphate (lipid X) and UMP by catalyzing the attack of water at the alpha-P atom. Involved in the biosynthesis of lipid A, a phosphorylated glycolipid that anchors the lipopolysaccharide to the outer membrane of the cell.
  Evidence for the pathway: by sequence model
Step 6 of 6: Tetraacyldisaccharide 4'-kinase, gene lpxK (XAC2088), UniProt Q8PKS4, EC 2.7.1.130
  a lipid A disaccharide + ATP = a lipid IVA + ADP + H(+) [RHEA:67840]
  Function: Transfers the gamma-phosphate of ATP to the 4'-position of a tetraacyldisaccharide 1-phosphate intermediate (termed DS-1-P) to form tetraacyldisaccharide 1,4'-bis-phosphate (lipid IVA).
  Evidence for the pathway: by sequence model
